EC 4.1.1.1: pyruvate decarboxylase (BRENDA) (part 7 of 7)
Reaction: a 2-oxo carboxylate = an aldehyde + CO2

Miyakoshi, S.; Negishi, Y.; Sekiya, Y.; Nakajima, S. Improved conversion of cinnamaldehyde derivatives to diol compounds via a pyruvate decarboxylase-dependent mechanism in budding yeast (2016), J. Biosci. Bioeng., 121, 265-267.
Organisms: Saccharomyces cerevisiae, Saccharomyces cerevisiae Kodama
Natural substrates and products: pyruvate -> acetaldehyde + CO2 [Saccharomyces cerevisiae, Saccharomyces cerevisiae Kodama]
Substrates and products: cinnamaldehyde -> (2S,3R)-5-phenylpent-4-ene-2,3-diol + CO2 [Saccharomyces cerevisiae, Saccharomyces cerevisiae Kodama]
Cofactors: thiamine diphosphate (dependent on) [Saccharomyces cerevisiae]
Metals and ions: Mg2+ (dependent on) [Saccharomyces cerevisiae]
pH optimum: 5.8 [Saccharomyces cerevisiae]
Cloning: expressed in Escherichia coli JM109 cells [Saccharomyces cerevisiae]
Names used: PDC [Saccharomyces cerevisiae]

Wang, J.; Hirabayashi, S.; Mori, T.; Kawagishi, H.; Hirai, H. Improvement of ethanol production by recombinant expression of pyruvate decarboxylase in the white-rot fungus Phanerochaete sordida YK-624 (2016), J. Biosci. Bioeng., 122, 17-21.
Organisms: Phanerochaete sordida, Phanerochaete sordida YK-624 ATCC 90872
Protein: A0A125STX6 [Phanerochaete sordida, Phanerochaete sordida YK-624 ATCC 90872]
Natural substrates and products: pyruvate -> acetaldehyde + CO2 [Phanerochaete sordida, Phanerochaete sordida YK-624 ATCC 90872]
Cofactors: thiamine diphosphate (dependent on) [Phanerochaete sordida]
Metals and ions: Mg2+ (dependent on) [Phanerochaete sordida]
Names used: PDC [Phanerochaete sordida]

Yang, M.; Li, X.; Bu, C.; Wang, H.; Shi, G.; Yang, X.; Hu, Y.; Wang, X. Pyruvate decarboxylase and alcohol dehydrogenase overexpression in Escherichia coli resulted in high ethanol production and rewired metabolic enzyme networks (2014), World J. Microbiol. Biotechnol., 30, 2871-2883.
Organisms: Zymomonas mobilis
Natural substrates and products: pyruvate -> acetaldehyde + CO2
Cofactors: thiamine diphosphate (dependent on)
Metals and ions: Mg2+ (dependent on)
Cloning: expressed in Escherichia coli TOP 10 cells
Names used: PDC

Kata, I.; Semkiv, M.V.; Ruchala, J.; Dmytruk, K.V.; Sibirny, A.A. Overexpression of the genes PDC1 and ADH1 activates glycerol conversion to ethanol in the thermotolerant yeast Ogataea (Hansenula) polymorpha (2016), Yeast, 33, 471-478.
Organisms: Ogataea polymorpha, Ogataea polymorpha NCYC495
Natural substrates and products: pyruvate -> acetaldehyde + CO2 [Ogataea polymorpha, Ogataea polymorpha NCYC495]
Cofactors: thiamine diphosphate (dependent on) [Ogataea polymorpha]
Metals and ions: Mg2+ (dependent on) [Ogataea polymorpha]
Function: physiological function (enzyme overexpression enhances ethanol production in Ogataea polymorpha) [Ogataea polymorpha]
Names used: PDC1 [Ogataea polymorpha]

Reisse, S.; Haack, M.; Garbe, D.; Sommer, B.; Steffler, F.; Carsten, J.; Bohnen, F.; Sieber, V.; Brueck, T. In Vitro bioconversion of pyruvate to n-butanol with minimized cofactor utilization (2016), Front. Bioeng. Biotechnol., 4, 74 .
Organisms: Clostridium acetobutylicum
Natural substrates and products: pyruvate -> acetaldehyde + CO2
Cofactors: thiamine diphosphate
kcat: 113 s-1 for pyruvate (at pH 7.0 and 50°C)
Names used: PDC

Buddrus, L.; Andrews, E.S.V.; Leak, D.J.; Danson, M.J.; Arcus, V.L.; Crennell, S.J. Crystal structure of an inferred ancestral bacterial pyruvate decarboxylase (2018), Acta Crystallogr. Sect. F, 74, 179-186 .
Organisms: uncultured bacterium
Natural substrates and products: pyruvate -> acetaldehyde + CO2
Cofactors: thiamine diphosphate
Metals and ions: Mg2+ (contains Mg2+)
KM: 3.6 mM for pyruvate (at pH 6.5 and 50°C)
kcat: 580 s-1 for pyruvate (at pH 6.5 and 50°C)
kcat/KM: 3.6 mM-1 s-1 for pyruvate (at pH 6.5 and 50°C)
Subunits: homotetramer
Temperature optimum: 50 °C
Thermal stability: 62 °C (denaturation temperature)
Crystal structure: hanging drop vapor diffusion method, using 0.15 M sodium citrate pH 5.5, 14% (w/v) PEG 3350
Cloning: expressed in Escherichia coli BL21(DE3) cells
Purification: HisTrap column chromatography and Superdex 200 gel filtration
Names used: ANC27; PDC

Thitiprasert, S.; Songserm, P.; Boonkong, W.; Sooksai, S.; Kodama, K.; Thongchul, N. Manipulating pyruvate decarboxylase by addition of enzyme regulators during fermentation of Rhizopus oryzae to enhance lactic acid production (2014), Appl. Biochem. Biotechnol., 174, 1795-1809 .
Organisms: Rhizopus arrhizus, Rhizopus arrhizus NRRL 395
Natural substrates and products: pyruvate => acetaldehyde + CO2 [Rhizopus arrhizus, Rhizopus arrhizus NRRL 395]
Cofactors: thiamine diphosphate [Rhizopus arrhizus]
Metals and ions: Mg2+ (required) [Rhizopus arrhizus]
Inhibitors (-): 3-hydroxypyruvate (competitive inhibitor) [Rhizopus arrhizus]; 4-Methylpyrazole (competitive inhibitor) [Rhizopus arrhizus]
Source tissue: mycelium [Rhizopus arrhizus]
Names used: PDC [Rhizopus arrhizus]

Choo, J.H.; Han, C.; Lee, D.W.; Sim, G.H.; Moon, H.Y.; Kim, J.Y.; Song, J.Y.; Kang, H.A. Molecular and functional characterization of two pyruvate decarboxylase genes, PDC1 and PDC5, in the thermotolerant yeast Kluyveromyces marxianus (2018), Appl. Microbiol. Biotechnol., 102, 3723-3737 .
Organisms: Kluyveromyces marxianus, Kluyveromyces marxianus KCTC 17555
Natural substrates and products: pyruvate -> acetaldehyde + CO2 [Kluyveromyces marxianus, Kluyveromyces marxianus KCTC 17555]
Substrates and products: isoform Pdc5p lacks enzymatic activity [Kluyveromyces marxianus, Kluyveromyces marxianus KCTC 17555]
Cofactors: thiamine diphosphate [Kluyveromyces marxianus]
Metals and ions: Mg2+ (10 mM used in assay conditions) [Kluyveromyces marxianus]
Expression: up-regulated (the expression of isoform PDC1 is enhanced by D-glucose) [Kluyveromyces marxianus]
Localisation: cytosol [Kluyveromyces marxianus]
Subunits: x * 103400, maltose binding protein-bound isoform Pdc1p, calculated from amino acid sequence [Kluyveromyces marxianus]; x * 104900, maltose binding protein-bound isoform Pdc5p, calculated from amino acid sequence [Kluyveromyces marxianus]
Cloning: expressed in Escherichia coli BL21(DE3) cells [Kluyveromyces marxianus]
Purification: MBPTrap column chromatography [Kluyveromyces marxianus]
Names used: PDC1 (isoform) [Kluyveromyces marxianus]; Pdc1p (isoform) [Kluyveromyces marxianus]; Pdc5 (isoform) [Kluyveromyces marxianus]; Pdc5p (isoform) [Kluyveromyces marxianus]

Eram, M.S.; Ma, K. Pyruvate decarboxylase activity of the acetohydroxyacid synthase of Thermotoga maritima (2016), Biochem. Biophys. Rep., 7, 394-399 .
Organisms: Thermotoga maritima
Natural substrates and products: pyruvate -> acetaldehyde + CO2
Cofactors: thiamine diphosphate
Metals and ions: Mg2+ (dependent on)
pH optimum: 7
Temperature optimum: 85 °C
Thermal stability: 4 °C (about 40% of the activity is lost after 5 days incubation at 4°C (without stirring))
Cloning: expressed in Escherichia coli BL21(DE3) Rosetta 2 cells
Purification: DEAE column chromatography and HAP column chromatography
Names used: acetohydroxyacid synthase (the enzyme also has approximately 10% pyruvate decarboxylase activity); AHAS; PDC

Balagurunathan, B.; Tan, L.; Zhao, H. Metabolic engineering of Escherichia coli for acetaldehyde overproduction using pyruvate decarboxylase from Zymomonas mobilis (2018), Enzyme Microb. Technol., 109, 58-65 .
Organisms: Zymomonas mobilis
Natural substrates and products: pyruvate -> acetaldehyde + CO2
Cloning: expressed in Escherichia coli MC4100 cells
Names used: PDC

Luo, H.T.; Zhang, J.Y.; Wang, G.; Jia, Z.H.; Huang, S.N.; Wang, T.; Guo, Z.R. Functional characterization of waterlogging and heat stresses tolerance gene pyruvate decarboxylase 2 from Actinidia deliciosa (2017), Int. J. Mol. Sci., 18, pii: E2377 .
Organisms: Actinidia deliciosa
Natural substrates and products: pyruvate => acetaldehyde + CO2
Function: physiological function (the enzyme plays an important role in waterlogging resistance and heat stresses in kiwifruit)
Expression: up-regulated (waterlogging, NaCl, and heat can induce the expression of isoform PDC2)
Source tissue: calyx; fruit; leaf (lowest expression); petal; pistil; plant ovary (highest expression); root (low expression); stamen; stem (low expression)
Subunits: x * 62590, calculated from amino acid sequence
pI: 5.9 (calculated from amino acid sequence)
Cloning: expressed in Arabidopsis thaliana
Names used: PDC2; pyruvate decarboxylase 2

Tian, L.; Perot, S.J.; Hon, S.; Zhou, J.; Liang, X.; Bouvier, J.T.; Guss, A.M.; Olson, D.G.; Lynd, L.R. Enhanced ethanol formation by Clostridium thermocellum via pyruvate decarboxylase (2017), Microb. Cell Fact., 16, 171 .
Organisms: Acetobacter pasteurianus
Natural substrates and products: pyruvate -> acetaldehyde + CO2
Temperature optimum: 65 °C
Thermal stability: 55 °C (the enzyme retains 20% of activity after 30 min at 55°C. The half-life is 12 h at 50°C and 2 h at 60°C)
Cloning: expressed in Clostridium thermocellum
Purification: His SpinTrap column chromatography
Names used: PDC

Fagernes, C.E.; Stenslokken, K.O.; Rohr, A.K.; Berenbrink, M.; Ellefsen, S.; Nilsson, G.E. Extreme anoxia tolerance in crucian carp and goldfish through neofunctionalization of duplicated genes creating a new ethanol-producing pyruvate decarboxylase pathway (2017), Sci. Rep., 7, 7884 .
Organisms: Carassius carassius
Natural substrates and products: pyruvate -> acetaldehyde + CO2
Source tissue: brain; muscle
Names used: PDC; PDHC; pyruvate decarboxylase complex

Sutiono, S.; Satzinger, K.; Pick, A.; Carsten, J.; Sieber, V. To beat the heat - engineering of the most thermostable pyruvate decarboxylase to date (2019), RSC Adv., 9, 29743-29746.
Organisms: Acetobacter pasteurianus, Nakaseomyces glabratus, Nakaseomyces glabratus ATCC 2001, Nakaseomyces glabratus CBS 138, Nakaseomyces glabratus JCM 3761, Nakaseomyces glabratus NBRC 0622, Nakaseomyces glabratus NRRL Y-65, Zygosaccharomyces rouxii, Zymobacter palmae, Zymobacter palmae DSM 10491, Zymomonas mobilis subsp. mobilis, Zymomonas mobilis subsp. mobilis ATCC 31821, Zymomonas mobilis subsp. mobilis CP4, Zymomonas mobilis subsp. mobilis ZM4
Protein: pdc (Q8L388) [Acetobacter pasteurianus]; PDC1 (Q6FJA3) [Nakaseomyces glabratus, Nakaseomyces glabratus ATCC 2001, Nakaseomyces glabratus CBS 138, Nakaseomyces glabratus JCM 3761, Nakaseomyces glabratus NBRC 0622, Nakaseomyces glabratus NRRL Y-65]; A0A1Q3AIQ3 [Zygosaccharomyces rouxii]; pdc (Q8KTX6) [Zymobacter palmae, Zymobacter palmae DSM 10491]; pdc (P06672) [Zymomonas mobilis subsp. mobilis, Zymomonas mobilis subsp. mobilis ATCC 31821, Zymomonas mobilis subsp. mobilis CP4, Zymomonas mobilis subsp. mobilis ZM4]
Natural substrates and products: 2 pyruvate -> (S)-acetolactate + CO2 [Nakaseomyces glabratus, Zygosaccharomyces rouxii, Acetobacter pasteurianus, Zymomonas mobilis subsp. mobilis, Zymobacter palmae, Nakaseomyces glabratus CBS 138, Zymomonas mobilis subsp. mobilis ZM4, Nakaseomyces glabratus ATCC 2001, Zymomonas mobilis subsp. mobilis ATCC 31821, Zymomonas mobilis subsp. mobilis CP4, Nakaseomyces glabratus JCM 3761, Nakaseomyces glabratus NBRC 0622, Nakaseomyces glabratus NRRL Y-65, Zymobacter palmae DSM 10491]
Cofactors: thiamine diphosphate (required) [Nakaseomyces glabratus, Zygosaccharomyces rouxii, Acetobacter pasteurianus, Zymomonas mobilis subsp. mobilis, Zymobacter palmae]
Metals and ions: Mg2+ (required) [Acetobacter pasteurianus, Nakaseomyces glabratus, Zygosaccharomyces rouxii, Zymobacter palmae, Zymomonas mobilis subsp. mobilis]
KM: kinetic enzyme analysis, the PDC shows typical substrate cooperativity typical for yeast PDCs [Nakaseomyces glabratus, Zygosaccharomyces rouxii]; enzyme ApPDC demonstrates high kinetic stability [Acetobacter pasteurianus]; 0.8 mM for pyruvate (pH and temperature not specified in the publication) [Zymobacter palmae]; 1.3 mM for pyruvate (pH and temperature not specified in the publication) [Zymomonas mobilis subsp. mobilis]; 1.9 mM for pyruvate (pH and temperature not specified in the publication) [Acetobacter pasteurianus]; 9.1 mM for pyruvate (pH and temperature not specified in the publication) [Nakaseomyces glabratus]; 11.6 mM for pyruvate (pH and temperature not specified in the publication) [Zygosaccharomyces rouxii]
Function: metabolism (pathway to produce ethanol and 1-butanol from lignocellulosic biomass via pyruvate decarboxylase (PDC): there are two major pathways for producing 1-butanol via pyruvate following the reaction of PDC, the CoA-dependent or the proline-dependent condensation, overview) [Nakaseomyces glabratus, Zygosaccharomyces rouxii, Acetobacter pasteurianus, Zymomonas mobilis subsp. mobilis, Zymobacter palmae]; besides acting as an important enzyme for ethanol production, PDC has also been applied in the in vitro production of n-butanol. Butanol together with other longer chain alcohols, such as 1-propanol, isobutanol and isopentanol, is regarded as the next-generation biofuel, due to its closer resemblance to traditional gasoline [Nakaseomyces glabratus, Zygosaccharomyces rouxii, Acetobacter pasteurianus, Zymomonas mobilis subsp. mobilis, Zymobacter palmae]
Variants: a thermostable, organic solvent stable PDC enzyme variant, PDC-Var. 2, is evolved from the bacterial PDC. The engineered variant shows about 1500fold improved half-life at 75°C and about 5000fold increased half-life in the presence of 9 vol% butanol at 50°C. half-lives of wild-type ApPDC are 57 min, 1.2 min and 10.8 s at 65, 70 and 75°C, respectively. Half-lives of mutant PDC-Var. 2 are 18, 10.7 and 7.3 h at 65, 70 and 75°C, respectively [Acetobacter pasteurianus]; engineered enzyme 5TMA, a PDC expressed in Escherichia coli strain Rosetta, does not show any loss of molar ellipticity, measured by circular dichroism and is stable at 60°C, observed by DIC microscopy. But kinetic stability studies based on activity suggest otherwise: enzyme 5TMA is less stable than wild-type ZmPDC, the parental PDC, in respect to T50_1 h and Tm, at pH 6.5 [Zymomonas mobilis subsp. mobilis]
Thermal stability: 42.9 °C (50% activity remaining after 1 h incubation) [Zygosaccharomyces rouxii]; 49.6 °C (50% activity remaining after 1 h incubation) [Nakaseomyces glabratus]; 50.5 °C (melting temperature of enzyme CgPDC) [Zygosaccharomyces rouxii]; 55.5 °C (melting temperature of enzyme CgPDC) [Nakaseomyces glabratus]; 61.2 °C (50% activity remaining after 1 h incubation) [Zymobacter palmae]; 62.4 °C (50% activity remaining after 1 h incubation) [Zymomonas mobilis subsp. mobilis]; 64.9 °C (50% activity remaining after 1 h incubation) [Acetobacter pasteurianus]; 65 °C (melting temperature of enzyme ZpPDC) [Zymobacter palmae]; 65-75 °C (half-lives of wild-type ApPDC are 57 min, 1.2 min and 10.8 s at 65, 70 and 75°C, respectively. Half-lives of mutant PDC-Var. 2 are 18, 10.7 and 7.3 h at 65, 70 and 75°C, respectively) [Acetobacter pasteurianus]; 66.5 °C (melting temperature of enzyme ZmPDC) [Zymomonas mobilis subsp. mobilis]; 70 °C (melting temperature of enzyme ZmPDC) [Acetobacter pasteurianus]
Application: synthesis (pyruvate decarboxylase (PDC) is a key enzyme for the production of ethanol at high temperatures and for cell-free butanol synthesis) [Nakaseomyces glabratus, Zygosaccharomyces rouxii, Acetobacter pasteurianus, Zymomonas mobilis subsp. mobilis, Zymobacter palmae]
Names used: 5TMA [Zymomonas mobilis subsp. mobilis]; ApPDC [Acetobacter pasteurianus]; CgPDC [Nakaseomyces glabratus]; PDC [Nakaseomyces glabratus, Zygosaccharomyces rouxii, Acetobacter pasteurianus, Zymomonas mobilis subsp. mobilis, Zymobacter palmae]; PDC1 [Nakaseomyces glabratus]; ZmPDC [Zymomonas mobilis subsp. mobilis]; ZpPDC [Zymobacter palmae]; ZrPDC [Zygosaccharomyces rouxii]; ZYGR_0AV01770 [Zygosaccharomyces rouxii]